Phosphatidylglycerol biosynthesis in Rattus norvegicus (Rat)

Class: Phospholipid metabolism

Sub-pathway: phosphatidylglycerol from CDP-diacylglycerol
Step 2 of 2: Phosphatidylglycerophosphatase and protein-tyrosine phosphatase 1, gene Ptpmt1, UniProt P0C089, EC 3.1.3.27, 3.1.3.16, 3.1.3.48
  O-phospho-L-tyrosyl-[protein] + H2O => L-tyrosyl-[protein] + phosphate [RHEA:10684]
  O-phospho-L-seryl-[protein] + H2O => L-seryl-[protein] + phosphate [RHEA:20629] PMID:16039589
  O-phospho-L-threonyl-[protein] + H2O => L-threonyl-[protein] + phosphate [RHEA:47004] PMID:16039589
  a 1,2-diacyl-sn-glycero-3-phospho-(1'-sn-glycero-3'-phosphate) + H2O => a 1,2-diacyl-sn-glycero-3-phospho-(1'-sn-glycerol) + phosphate [RHEA:33751]
  1,2-di-(9Z-octadecenoyl)-sn-glycero-3-phospho-(1'-sn-glycerol-3'-phosphate) + H2O => 1,2-di-(9Z-octadecenoyl)-sn-glycero-3-phospho-(1'-sn-glycerol) + phosphate [RHEA:42304]
  1,2-dioctanoyl-sn-glycero-3-phospho-(1D-myo-inositol-5-phosphate) + H2O => 1,2-dioctanoyl-sn-glycero-3-phospho-(1D-myo-inositol) + phosphate [RHEA:42308]
  a 1-acyl-2-hexanoyl-sn-glycero-3-phospho-(1D-myo-inositol-5-phosphate) + H2O => a 1-acyl-2-hexanoyl-sn-glycero-3-phospho-(1D-myo-inositol) + phosphate [RHEA:42320]
  1,2-dibutyryl-sn-glycero-3-phospho-(1D-myo-inositol-5-phosphate) + H2O => 1,2-dibutyryl-sn-glycero-3-phospho-(1D-myo-inositol) + phosphate [RHEA:42584]
  Location: Mitochondrion inner membrane; Peripheral membrane protein; Matrix side
  Function: Lipid phosphatase which dephosphorylates phosphatidylglycerophosphate (PGP) to phosphatidylglycerol (PG) (By similarity). PGP is an essential intermediate in the biosynthetic pathway of cardiolipin, a mitochondrial-specific phospholipid regulating the membrane integrity and activities of the organelle (By similarity). Has also been shown to display phosphatase activity toward phosphoprotein substrates, specifically mediates dephosphorylation of mitochondrial proteins, thereby playing an essential role in ATP production (PubMed:16039589). Has probably a preference for proteins phosphorylated on Ser and/or Thr residues compared to proteins phosphorylated on Tyr residues (PubMed:16039589). Probably involved in regulation of insulin secretion in pancreatic beta cells (PubMed:16039589). Prevents intrinsic apoptosis, by regulating mitochondrial membrane integrity (By similarity).
  Evidence for the pathway: by similarity
